Nrtn: innate immunity interactions
Curated in InnateDB. Organism: Mus musculus.

- Tal1 interacts with Nrtn (physical association; Nrtn dna). chromatin immunoprecipitation assay, hematopoietic progenitor cell, hematopoietic cell line, PMID 19346495